Organism: Pseudomonas putida (strain GB-1)

Sub-pathway: 7,8-dihydroneopterin triphosphate from GTP
Step 1 of 1: GTP cyclohydrolase FolE2, gene folE2 (PputGB1_5412), UniProt B0KR89, EC 3.5.4.16
  GTP + H2O = 7,8-dihydroneopterin 3'-triphosphate + formate + H(+) [RHEA:17473]
  Evidence for the pathway: by sequence model

Pathway: 7,8-dihydroneopterin triphosphate biosynthesis (cofactor biosynthesis) in Pseudomonas putida (strain GB-1).
